Neostigmine Drug Metabolism Action Pathway (PW145413)

Organism: Homo sapiens
Category: Drug Action

Compounds and other labels in the diagram
Neostigmine